N(2)-(2-carboxyethyl)arginine synthase (EC 2.5.1.66): catalytic mechanism

Thiamine-pyrophosphate dependent N(2)-(2-carboxyethyl)arginine synthase catalyses the initial step in the biosynthesis of the clinically relevant beta-lactamase inhibitor, clavulanic acid. The reaction involves the condensation of two primary metabolites, D-glyceraldehyde-3-phosphate and l-arginine to form N(2)-(2-carboxyethyl)arginine and phosphate. This C-N bond forming reaction forms an unusual alpha, beta-unsaturated acyl-thiamine-pyrophosphate intermediate. This enzyme is the first gene in the clavulanic acid cluster of the organism Streptomyces clavuligerus, with 18 other genes of the genome known to take part in this biosynthetic pathway. Besides this enzyme’s biosynthetic importance, it is also of mechanistic interest because of its unusual mechanism for a thiamine-pyrophosphate dependent enzyme. As expected of a thiamine-pyrophosphate dependent enzyme, sequence analysis indicates the presence of a thiamine binding mode – a motif well conserved between enzymes which use this cofactor. The mechanism can require thiamine as a cofactor in two ways: i) to effect the nucleophilic attack at a carbonyl group, and ii) to stabilise the carbanion formed after proton transfer (or decarboxylation, as catalysed by some thiamine-pyrophosphate utilising enzymes). The enzyme is tetrameric, both physiologically and in crystallography data.
Reference protein: N(2)-(2-carboxyethyl)arginine synthase, ceaS (Q9LCV9) of Streptomyces clavuligerus
Reaction: D-glyceraldehyde 3-phosphate(2-) (CHEBI:59776) + L-argininium(1+) (CHEBI:32682) => N(2)-(2-carboxyethyl)-L-arginine dizwitterion (CHEBI:57304) + hydrogenphosphate (CHEBI:43474) + hydron (CHEBI:15378)

Catalytic residues:
- Asp463 (Asp463 in PDB 2iht chain A, CATH 3.40.50.970): metal ligand
- Asn490 (Asn490 in PDB 2iht chain A, CATH 3.40.50.970): metal ligand
- Tyr561 (Tyr561 in PDB 2iht chain A, CATH 3.40.50.970): electrostatic stabiliser, hydrogen bond acceptor
- Thr492 (Thr492 in PDB 2iht chain A, CATH 3.40.50.970), main-C: metal ligand
- Phe438 (Phe438 in PDB 2iht chain A, CATH 3.40.50.970): steric role
- Glu57 (Glu57 in PDB 2iht chain B, CATH 3.40.50.970): activator, hydrogen bond acceptor, hydrogen bond donor, proton acceptor, proton donor

Mechanism proposal 1 (rating 3 of 3): The active form of the thiamine pyrophosphate is formed on deprotonation by Glu45. The resulting stabilised, zwitterionic carbanion then attacks at the glyceraldehyde-3-phosphate aldehyde group, forming a cofactor-substrate adduct. In the absence of any residues available for general acid/base catalysis, the 4' amino group of the amino-pyridinium ring is proposed to play a key role in the mechanism. Like other TPP dependent enzymes, intramolecular proton transfer to the 4' amino group of this ring is known to activate the cofactor's reactive carbon centre, but the group is also thought to deprotonate the alpha carbon of the cofactor-substrate intermediate, initiating loss of water from the C2 position. The resulting enol is deprotonated which initiates an Ecb1 elimination of the phosphate group and the formation of a reactive 1,2 unsaturated-carbonyl, still tethered to the TPP cofactor. The L-arginine amine group then attacks at the double bond, which concomitant deprotonation of the nitrogen. Tautomerization and hydrolysis at the carbonyl releases the N(2)-(2-carboxyethyl)arginine product.
Step 1. The active form of the thiamine pyrophosphate is formed on deprotonation by Glu45. Residue Phe438 orientates the thiamine pyrophosphate group in the active V conformation through steric interactions.
Step 2. The stabilised, zwitterionic carbanion situated on the cofactor then attacks the glycer-aldehyde-3-phosphate carbonyl group, forming a cofactor-substrate adduct.
Step 3. The cofactor 4-amino group deprotonates the alpha carbon.
Step 4. The carbon anion eliminates water, forming an alkene in an E1cb mechanism. The departing water molecule abstracts a proton from the TPP subunit, which in turn abstracts a proton from Glu57.
Step 5. The phosphate group is proposed to activate the enol towards 1,3 elimination of itself by acting as a base, releasing orthophosphate.
Step 6. L-arginine attacks at the reactive alkene of the intermediate adduct, with concomitant protonation of the 1,3 ketone.
Step 7. The enol undergoes unassisted tautomerisation.
Step 8. Water attacks at the ketone carbonyl, initiating release of the carboxyethyl-arginine product.
Chemical components: bimolecular nucleophilic addition, elimination (not covered by the Ingold mechanisms), native state of cofactor regenerated, inferred reaction step, overall product formed, keto-enol tautomerisation, native state of enzyme regenerated, rate-determining step, unimolecular elimination by the conjugate base, intermediate collapse, cofactor used, overall reactant used, intermediate formation, proton transfer
References: Crystal structure and mechanistic implications of N2-(2-carboxyethyl)arginine synthase, the first enzyme in the clavulanic acid biosynthesis pathway. (PMID:14623876); Structural and mechanistic studies on N(2)-(2-carboxyethyl)arginine synthase. (PMID:19477162); A Conserved Lysine in β-Lactam Synthetase Assists Ring Cyclization: Implications for Clavam and Carbapenem Biosynthesis (PMID:19882698)
